# ksg1

Organism: Schizosaccharomyces pombe
Source: Gene Ontology annotations (PomBase)

Targets (5):
- ksg1 (SPCC576.15c), serine/threonine protein kinase Ksg1: target of protein kinase activity, direct assay, PMID 12805221
- gad8 (SPCC24B10.07), serine/threonine protein kinase (AGC family) Gad8: target of protein serine/threonine kinase activity, direct assay, PMID 12805221
- pka1 (SPBC106.10), cAMP-dependent protein kinase catalytic subunit Pka1: target of protein serine/threonine kinase activity, direct assay, PMID 15611161
- psk1 (SPCC4G3.08), serine/threonine protein kinase S6K family Psk1: target of protein serine/threonine kinase activity, direct assay, PMID 22976295
- puf3 (SPAC1687.22c), pumilio family RNA-binding protein Puf3: target of protein serine/threonine kinase activity, experiment, during or as part of negative regulation of nuclear-transcribed mRNA poly(A) tail shortening, PMID 41184513

Regulator gene: SPCC576.15c, serine/threonine protein kinase Ksg1
